tumor necrosis factor receptor superfamily member 1A
KEGG ortholog K03158
Symbol: TNFRSF1A, TNFR1, CD120a

Pathways:
  MAPK signaling pathway (map04010)
  Cytokine-cytokine receptor interaction (map04060)
  Viral protein interaction with cytokine and cytokine receptor (map04061)
  NF-kappa B signaling pathway (map04064)
  Sphingolipid signaling pathway (map04071)
  mTOR signaling pathway (map04150)
  Apoptosis (map04210)
  Apoptosis - multiple species (map04215)
  Necroptosis (map04217)
  Osteoclast differentiation (map04380)
  TNF signaling pathway (map04668)
  Adipocytokine signaling pathway (map04920)
  Insulin resistance (map04931)
  Non-alcoholic fatty liver disease (map04932)
  Alcoholic liver disease (map04936)
  Alzheimer disease (map05010)
  Amyotrophic lateral sclerosis (map05014)
  Pathways of neurodegeneration - multiple diseases (map05022)
  Pathogenic Escherichia coli infection (map05130)
  Shigellosis (map05131)
  Salmonella infection (map05132)
  Chagas disease (map05142)
  Toxoplasmosis (map05145)
  Tuberculosis (map05152)
  Hepatitis C (map05160)
  Human cytomegalovirus infection (map05163)
  Influenza A (map05164)
  Human papillomavirus infection (map05165)
  Human T-cell leukemia virus 1 infection (map05166)
  Kaposi sarcoma-associated herpesvirus infection (map05167)
  Herpes simplex virus 1 infection (map05168)
  Human immunodeficiency virus 1 infection (map05170)
  Coronavirus disease - COVID-19 (map05171)
  Lipid and atherosclerosis (map05417)
  Fluid shear stress and atherosclerosis (map05418)

Diseases:
  Tumor necrosis factor receptor-associated periodic syndrome (H00912)
  Multiple sclerosis (H01490)

Functional classification:
  KEGG Orthology (KO) > Brite Hierarchies > Protein families: signaling and cellular processes > Cytokine receptors
  KEGG Orthology (KO) > Brite Hierarchies > Protein families: signaling and cellular processes > CD molecules
  Cytokine receptors > Tumor necrosis factor receptors > TNF receptor superfamily
  CD molecules > Proteins

Genes in model organisms:
  Homo sapiens (human): TNFRSF1A
  Mus musculus (house mouse): Tnfrsf1a
  Rattus norvegicus (rat): Tnfrsf1a
  Danio rerio (zebrafish): tnfrsf1a

Cross-references:
  GO: 0005031

References:
  Loetscher H et al. Molecular cloning and expression of the human 55 kd tumor necrosis factor receptor. Cell 61:351-9 (1990) PMID:2158862
  Lewis M et al. Cloning and expression of cDNAs for two distinct murine tumor necrosis factor receptors demonstrate one receptor is species specific. Proc Natl Acad Sci U S A 88:2830-4 (1991) PMID:1849278
